Pathway: coenzyme A biosynthesis
Organism: Vibrio atlanticus (strain LGP32) (Vibrio splendidus (strain Mel32))

Class: Cofactor biosynthesis

Sub-pathway: CoA from (R)-pantothenate
Step 4 of 5: Phosphopantetheine adenylyltransferase, gene coaD (VS_0195), UniProt B7VHL5, EC 2.7.7.3
  (R)-4'-phosphopantetheine + ATP + H(+) = 3'-dephospho-CoA + diphosphate [RHEA:19801]
  Cofactors: Mg(2+)
  Location: Cytoplasm
  Evidence for the pathway: by sequence model
